MNXR134858: 4-methyl-3-hydroxy-hexanoyl-ACP hydro-lyase

Reaction: 4-methyl-3-hydroxy-hexanoyl-ACP (MNXM10217) = 4-methyl-trans-hex-2-enoyl-ACP (MNXM8149) + H2O (WATER)
Not balanced or not checked.
Compounds:
- 4-methyl-3-hydroxy-hexanoyl-ACP (MNXM10217; seedM:cpd11497)
- 4-methyl-trans-hex-2-enoyl-ACP (MNXM8149; seedM:cpd11498)
- H2O (WATER; mnx:WATER), H2O, charge 0, SMILES [H]O[H]
EC numbers: 4.2.1.0

The same reaction in each source database:
- ModelSEED rxn05361 (4-methyl-3-hydroxy-hexanoyl-ACP hydro-lyase): 4-methyl-3-hydroxy-hexanoyl-ACP = H2O + 4-methyl-trans-hex-2-enoyl-ACP
